Glycerol degradation via glycerol kinase pathway in Rhodopseudomonas palustris (strain HaA2)

Class: Polyol metabolism

Sub-pathway: sn-glycerol 3-phosphate from glycerol
Step 1 of 1: Glycerol kinase, gene glpK (RPB_1763), UniProt Q2IZ89, EC 2.7.1.30
  glycerol + ATP = sn-glycerol 3-phosphate + ADP + H(+) [RHEA:21644]
  Regulation: Inhibited by fructose 1,6-bisphosphate (FBP).
  Evidence for the pathway: by sequence model
